Pathway figure: N6-Methyladenosine Methylome Profiling of Muscle and Adipose Tissues Reveals Methylase–mRNA Metabolic Regulatory Networks in Fat Deposition of Rex Rabbits
Paper: N6-Methyladenosine Methylome Profiling of Muscle and Adipose Tissues Reveals Methylase–mRNA Metabolic Regulatory Networks in Fat Deposition of Rex Rabbits. Gang Luo, et al. Biology (Basel). 2022 Jul;11(7):944. PMC9312354, F7
Possible Homo sapiens genes, matched automatically to the figure's text: APMAP, AQP7, LPL, CUX1, YTHDC2, PDCD4, PTEN, MAP4K3, METTL14, ZC3H13, RCAN2, SNAP23, STAT3, FOXO1, PCK2, TNMD, ADCY3
Possible Mus musculus genes, matched automatically to the figure's text: Apmap, Aqp7, Lpl, Cux1, Ythdc2, Hif1a, Pdcd4, Pten, Map4k3, Mettl14, Zc3h13, Rcan2, Snap23, Stat3, Foxo1, Pck2, Tnmd, Adcy3

Caption: Pathway map of key genes regulated by methylase.
